Organism: Bacillus subtilis 168
Source: SubtiWiki functional category

Genes and their functions:
- albC (BSU_37390): export of antilisterial bacteriocin (subtilosin)
   product: ABC transporter (ATP-binding protein)
   localization: membrane associated (via albD) [PMID 10092453]
- albD (BSU_37400): export of antilisterial bacteriocin (subtilosin)
   product: ABC transporter (membrane protein)
   localization: cell membrane (according to UniProt)
- sunT (BSU_21470): sublancin export and processing
   product: sublancin 168 lantibiotic ABC transporter
   localization: membrane [PMID 10092453]

The category is: Export of antibiotic substances

Parent categories: Cellular processes > Transporters > ABC transporters > Exporters
